CAND1-CUL4A-RBX1 complex

Organism: Homo sapiens

Subunits
Cullin-associated NEDD8-dissociated protein 1 (CAND1, UniProt Q86VP6). Key assembly factor of SCF (SKP1-CUL1-F-box protein) E3 ubiquitin ligase complexes that promotes the exchange of the substrate-recognition F-box subunit in SCF complexes, thereby playing a key role in the cellular repertoire of SCF complexes. Acts as a F-box protein exchange factor. The exchange activity of CAND1 is coupled with cycles of neddylation conjugation: in the deneddylated state, cullin-binding CAND1 binds CUL1-RBX1, increasing dissociation of the SCF complex and promoting exchange of the F-box protein. Probably plays a similar role in other cullin-RING E3 ubiquitin ligase complexes.
Cullin-4A (CUL4A, UniProt Q13619). Core component of multiple cullin-RING-based E3 ubiquitin-protein ligase complexes which mediate the ubiquitination of target proteins. As a scaffold protein may contribute to catalysis through positioning of the substrate and the ubiquitin-conjugating enzyme. The E3 ubiquitin-protein ligase activity of the complex is dependent on the neddylation of the cullin subunit and is inhibited by the association of the deneddylated cullin subunit with TIP120A/CAND1. The functional specificity of the E3 ubiquitin-protein ligase complex depends on the variable substrate recognition component. DCX(DET1-COP1) directs ubiquitination of JUN. DCX(DDB2) directs ubiquitination of XPC. DCX(DDB2) ubiquitinates histones H3-H4 and is required for efficient histone deposition during replication-coupled (H3.1) and replication-independent (H3.3) nucleosome assembly, probably by facilitating the transfer of H3 from ASF1A/ASF1B to other chaperones involved in histone deposition. DCX(DTL) plays a role in PCNA-dependent polyubiquitination of CDT1 and MDM2-dependent ubiquitination of TP53 in response to radiation-induced DNA damage and during DNA replication. In association with DDB1 and SKP2 probably is involved in ubiquitination of CDKN1B/p27kip. Is involved in ubiquitination of HOXA9. DCX(DTL) directs autoubiquitination of DTL.
E3 ubiquitin-protein ligase RBX1 (RBX1, UniProt P62877), EC 6.3.2.-. E3 ubiquitin ligase component of multiple cullin-RING-based E3 ubiquitin-protein ligase complexes which mediate the ubiquitination and subsequent proteasomal degradation of target proteins, including proteins involved in cell cycle progression, signal transduction, transcription and transcription-coupled nucleotide excision repair. The functional specificity of the E3 ubiquitin-protein ligase complexes depends on the variable substrate recognition components. As a component of the CSA complex promotes the ubiquitination of ERCC6 resulting in proteasomal degradation. Through the RING-type zinc finger, seems to recruit the E2 ubiquitination enzyme, like CDC34, to the complex and brings it into close proximity to the substrate. Probably also stimulates CDC34 autoubiquitination. May be required for histone H3 and histone H4 ubiquitination in response to ultraviolet and for subsequent DNA repair. Promotes the neddylation of CUL1, CUL2, CUL4 and CUL4 via its interaction with UBE2M. Involved in the ubiquitination of KEAP1, ENC1 and KLHL41. In concert with ATF2 and CUL3, promotes degradation of KAT5 thereby attenuating its ability to acetylate and activate ATM.